L-homocysteine biosynthesis in Methylorubrum extorquens (strain PA1) (Methylobacterium extorquens)

Class: Amino-acid biosynthesis

Sub-pathway: L-homocysteine from S-adenosyl-L-homocysteine
Step 1 of 1: Adenosylhomocysteinase, gene ahcY (Mext_4433), UniProt A9VYP7, EC 3.13.2.1
  S-adenosyl-L-homocysteine + H2O = L-homocysteine + adenosine [RHEA:21708]
  Cofactors: NAD(+)
  Location: Cytoplasm
  Evidence for the pathway: by sequence model
